Curated chemical-gene interactions, Comparative Toxicogenomics Database
Organism: Mus musculus

The compound results in decreased activity of protein:
- Ache (PMID 623676)

Compound: physostigmine salicylate (MeSH C026718)
